MNXR122505: reaction in the MetaNetX namespace

Reaction: 4-hydroxylaminotoluene + 2 NADP(+) + H2O = 4-nitrotoluene + 2 H(+) + 2 NADPH
Mass and charge balanced.
EC numbers: 1.7.1

The same reaction in each source database:
- MetaCyc RXN-8828: 4-nitrotoluene + 2 NADPH + 2 H+ => 4-hydroxylaminotoluene + H2O + 2 NADP+
- ModelSEED rxn42048: 2 NADPH + 2 H+ + 4-Nitrotoluene = H2O + 2 NADP + 4-hydroxylaminotoluene
